MNXR200764: S-adenosyl-L-methionine:L-arginine Nomega-methyltransferase

Reaction: S-adenosyl-L-homocysteine (MNXM1102167) + H(+) (MNXM1) + N(omega)-methyl-L-arginine (MNXM6339) = S-adenosyl-L-methionine (MNXM1363767) + L-arginine (MNXM739527)
Mass and charge balanced.
EC numbers: 2.1.1.381 (arginine N(omega)-methyltransferase)

The same reaction in each source database:
- KEGG R12929 (S-adenosyl-L-methionine:L-arginine Nomega-methyltransferase): S-Adenosyl-L-methionine + L-Arginine <=> S-Adenosyl-L-homocysteine + N(omega)-Methyl-L-arginine
- MetaCyc RXN-22539: S-adenosyl-L-methionine + L-arginine => S-adenosyl-L-homocysteine + Nomega-methyl-L-arginine + H+
- Rhea 59756: L-arginine + S-adenosyl-L-methionine = N(omega)-methyl-L-arginine + S-adenosyl-L-homocysteine + H(+)
